H2BE1
Type: protein
Organism: Homo sapiens
Identifier: A0A2R8Y619
Protein name: Histone H2B type 2-K1

Curated causal relations that act on it:
SLBP (Histone RNA hairpin-binding protein) increases the expression of H2BE1 by translation regulation.
  Evidence (PMID 19155325; Homo sapiens): Synthesis of mature histone mRNA requires only a single processing reaction: an endonucleolytic cleavage between a conserved stem-loop and a purine-rich downstream element to form the 3' end. The stem-loop binding protein (SLBP) is required for processing, and following processing, histone mRNA is transported to the cytoplasm, where SLBP participates in translation of the histone mRNA We used radiolabeled probes generated by PCR targeting the open reading frame (ORF) to detect histones H2A, H2B, H3, H4, and H1 and used 7SK snRNA as a loading control (Fig. 2A). The abundance of histone H2A, H2B, H3, and H4 mRNAs is reduced to 37% to 70% of control levels in the SLBP knockdown cells when compared to the C2 control.